Ortholog: thyroglobulin
KEGG ortholog K10809
Symbol: TG

Pathways
* map04900 (map04900)
* Thyroid hormone synthesis (map04918)
* Autoimmune thyroid disease (map05320)

Diseases
* Thyroid dyshormonogenesis (H00251)

Genes in model organisms
* Homo sapiens (human): TG
* Mus musculus (house mouse): Tg
* Rattus norvegicus (rat): Tg
* Danio rerio (zebrafish): tg

References
* van de Graaf SA et al. Up to date with human thyroglobulin. J Endocrinol 170:307-21 (2001) doi:10.1677/joe.0.1700307
* van de Graaf SA et al. The revised 8307 base pair coding sequence of human thyroglobulin transiently expressed in eukaryotic cells. Eur J Endocrinol 136:508-15 (1997) PMID:9186272
